CX157
Homo sapiens, Comparative Toxicogenomics Database, MeSH C551866

CX157 results in decreased activity of protein:
- MAOA (PMID 22017497)
